MNXR132165: reaction in the MetaNetX namespace

Reaction: 9-cis-retinoate (MNXM1364383) + Receptor (MNXM162865) = Receptor-ligand complex (MNXM162321)
Not balanced or not checked.
Compounds:
- 9-cis-retinoate (MNXM1364383; chebi:78630), C20H27O2, charge -1, SMILES CC1=C(/C=C/C(C)=C\C=C\C(C)=C\C(=O)[O-])C(C)(C)CCC1
- Receptor (MNXM162865; sabiorkM:29034)
- Receptor-ligand complex (MNXM162321; sabiorkM:29033)

The same reaction in each source database:
- SABIO-RK 13600: 9-cis-Retinoic acid + Receptor = Receptor-ligand complex
